Type: small molecule
Organism: Homo sapiens

Curated causal relations that act on it:
1. TRNA-guanine transglycosylase complex (complex: QTRT1, QTRT2) up-regulates the quantity of [this small molecule] by chemical modification.
  Evidence (PMID 20354154; Homo sapiens): We find that human QTRTD1 (hQTRTD1) co-purifies with polyhistidine-tagged human QTRT1 (ht-hQTRT1) via Ni(2+) affinity chromatography. Cross-linking experiments, mass spectrometry, and size exclusion chromatography results are consistent with the two proteins existing as a heterodimer. Taken together, these results indicate that the human TGT is composed of a catalytic subunit, hQTRT1, and hQTRTD1, not USP14. hQTRTD1 has been implicated as the salvage enzyme that generates free queuine from QMP.

Regulated entity: guanosine 5'-monophosphate(1-) residue
Identifier: CHEBI:74269